Causal activity model. Organism: Saccharomyces cerevisiae S288C.

1. ABC-type xenobiotic transporter activity, enabled by PDR18 [PMID 21831043]
   occurs in: plasma membrane [PMID 21831043]
   part of: cellular response to xenobiotic stimulus [PMID 21831043]

Gene products: PDR18

Model: enabled by PDR18 Scer